Decrease, sox10
Key event 2197, AOP-Wiki

Level of organisation: Molecular
Upstream events: Increase, CNS Neural cell death
Downstream events: N/A, Neurodegeneration

Part of:
- Neuron defect induced early behavioral change (AOP 471, as key event)